Organism: Homo sapiens
Source: miRTarBase
Content: experimentally tested microRNA to target interactions; genes are those of the organism named

Repressed targets with strong evidence (1):
- IFIT2 (interferon induced protein with tetratricopeptide repeats 2): Immunohistochemistry, Luciferase reporter assay, Mass spectrometry, qRT-PCR, Western blot (site TGCTGAATAGCCTAGACA, TGCTGAATTCGGATCACA); PMID 25174799

Weak evidence from HITS-CLIP, PMID 19536157 (2):
- TMED9 (transmembrane p24 trafficking protein 9)
- HLX (H2.0 like homeobox)

Weak evidence from HITS-CLIP, PMID 23313552 (4):
DNAJC10, PER2, SCD, QRFPR

Weak evidence from HITS-CLIP, PMID 23824327 (11):
NFYA, DDR2, SOX30, ZNF519, PTCD3, TRPM7, MAP4K2, TRUB2, ADAMTS18, YIPF4, PPM1D

Weak evidence from HITS-CLIP, PMID 27418678 (1):
BTBD19

Weak evidence from HITS-CLIP, PMID 28735896 (1):
AFF2

Weak evidence from PAR-CLIP, PMID 20371350 (1):
FRMD5

Weak evidence from PAR-CLIP, PMID 21572407 (1):
- ZSWIM6 (zinc finger SWIM-type containing 6)

Weak evidence from PAR-CLIP, PMID 22012620 (3):
- AWAT2 (acyl-CoA wax alcohol acyltransferase 2)
- COX20 (cytochrome c oxidase assembly factor COX20)
- ACTN4 (actinin alpha 4)

Weak evidence from PAR-CLIP, PMID 22291592 (10):
EHD1, KCNJ6, ALDOA, PDE4C, TTC13, TMEM267, DCTN5, CNKSR3, TRAT1, ZSCAN16

Weak evidence from PAR-CLIP, PMID 23592263 (2):
- PLD5 (phospholipase D family member 5)
- MEMO1 (mediator of cell motility 1)

Weak evidence from PAR-CLIP, PMID 23708386 (1):
- LONRF3 (LON peptidase N-terminal domain and ring finger 3)

Weak evidence from PAR-CLIP, PMID 26701625 (5):
POTEG, CCDC127, LMNB2, CDKN1A, POTEM

Weak evidence from PAR-CLIP, PMID 27292025 (1):
- TMEM178B (transmembrane protein 178B)

microRNA: hsa-miR-645
